4-(9-(tetrahydrofuran-3-yl))-8-(2,4,6-trifluorophenylamino)-9H-purin-2-ylaminocyclohexan-1-ol
Mus musculus, Comparative Toxicogenomics Database, MeSH C570789

4-(9-(tetrahydrofuran-3-yl))-8-(2,4,6-trifluorophenylamino)-9H-purin-2-ylaminocyclohexan-1-ol results in decreased phosphorylation of protein:
- Jun (PMID 39667535)

4-(9-(tetrahydrofuran-3-yl))-8-(2,4,6-trifluorophenylamino)-9H-purin-2-ylaminocyclohexan-1-ol results in decreased expression of protein:
- Nol3 (PMID 39667535)

Interactions in context:
- 4-(9-(tetrahydrofuran-3-yl))-8-(2,4,6-trifluorophenylamino)-9H-purin-2-ylaminocyclohexan-1-ol inhibits the reaction [Neomycin results in increased phosphorylation of JUN protein] (PMID 39667535)
- 4-(9-(tetrahydrofuran-3-yl))-8-(2,4,6-trifluorophenylamino)-9H-purin-2-ylaminocyclohexan-1-ol inhibits the reaction [nivalenol results in increased secretion of TNF protein] (PMID 38616237)

Effects on cell and tissue processes:
- 4-(9-(tetrahydrofuran-3-yl))-8-(2,4,6-trifluorophenylamino)-9H-purin-2-ylaminocyclohexan-1-ol inhibits the reaction [[nivalenol affects cytokine production] which results in increased secretion of TNF protein], in Dendritic Cells, Cell Line (PMID 38616237)
- 4-(9-(tetrahydrofuran-3-yl))-8-(2,4,6-trifluorophenylamino)-9H-purin-2-ylaminocyclohexan-1-ol inhibits the reaction [[nivalenol affects cytokine production] which results in increased secretion of TNF protein], in RAW 264.7 Cells (PMID 38616237)
